manganese tetrakis-(N-methyl-2 pyridyl) porphyrin
Rattus norvegicus, Comparative Toxicogenomics Database, MeSH C520507

Manganese tetrakis-(N-methyl-2 pyridyl) porphyrin results in decreased expression of:
- Slc9a1, Slc9a3 (PMID 20003708)

Interactions in context:
- [manganese tetrakis-(N-methyl-2 pyridyl) porphyrin affects the abundance of [Reactive Oxygen Species co-treated with Reactive Nitrogen Species]] which affects the expression of SLC9A1 (PMID 20003708)
- [manganese tetrakis-(N-methyl-2 pyridyl) porphyrin affects the abundance of [Reactive Oxygen Species co-treated with Reactive Nitrogen Species]] which affects the expression of SLC9A3 (PMID 20003708)
